Model explaining regulation of LIP under control of mTORC1
Reduced expression of C/EBPβ-LIP extends health and lifespan in mice. Christine Müller, et al. eLife. 2018;7:e34985. PMC5986274, F8

(A) In wt mice C/EBPβ-mRNA translation into LIP is modulated by calorie/nutrient availability through mTORC1 signalling, while expression of LAP is not affected. Together with other mTORC1-controlled pathways (Pathway X and Y) LAP/LIP expression ratio determines healthspan and survival. The different pathways may either be, modulated (C/EBPβ), activated (Pathway X) or inhibited (Pathway Y) by mTORC1 and may have different sensitivities to mTORC1 modulators (e.g. rapamycin or nutrients), creating diversity in response (e.g. based on gender, genetic background or age). In addition LIP is upregulated by mechanisms during aging that are not well understood. (B) Genetic ablation of the C/EBPβ-uORF prevents the mTORC1-dependent and/or age-associated upregulation of LIP and results in C/EBPβ-dependent health- and lifespan extension. The C/EBPβΔuORF mutation mimics reduced mTORC1 signalling only at the level of LIP expression, leaving mTORC1 control of pathway X and Y unaffected.

Automatic matches of the figure's words to Homo sapiens gene names (unchecked): RPTOR, MTOR, SMG1, CASP14
